Curated chemical-gene interactions, Comparative Toxicogenomics Database
Organism: Mus musculus

Interactions in context:
- CYP3A11 protein results in increased chemical synthesis of the compound (PMID 29415953)

Effects on cell and tissue processes:
- [Dexamethasone results in increased xenobiotic metabolic process] which results in increased chemical synthesis of the compound, in Intestines, Microsomes (PMID 12695342)
- [Ketoconazole results in decreased xenobiotic metabolic process] which results in decreased chemical synthesis of the compound, in Intestines, Microsomes (PMID 12695342)
- [Ketoconazole results in decreased xenobiotic metabolic process] which results in increased abundance of the compound, in Plasma (PMID 12695342)
- [Rifampin results in decreased xenobiotic metabolic process] which results in decreased chemical synthesis of the compound, in Intestines, Microsomes (PMID 12695342)
- [Troleandomycin results in decreased xenobiotic metabolic process] which results in decreased chemical synthesis of the compound, in Intestines, Microsomes (PMID 12695342)

Compound: 1-hydroxymethylmidazolam (MeSH C040081)
